SynGO synapse annotation of Epha7
GO-CAM causal activity model. Organism: Mus musculus.
Rationale: Fig 4, in cortical neurons from EphA7-/- the number of dendritic protrusions is altered at P10 and P22 using Golgi staining. At P10, EphA7-/- neurons have more dendritic protrusions than WT neuron, at P22 EphA7-/- cortical neurons have fewer total protrusions, spines and filopodia than WT neurons. Literal: "Dendritic protrusions, filopodia, and spines were analyzed in WT and EphA7-/- neurons at two developmentally distinct ages: P10, when simple protrusions (filopodia) are prevalent and the development of dendritic spines is starting, and P22, when synaptic contacts have matured and protrusions have dendritic spine or filopodial morphology. At P10, WT cortical neurons extended 0.41 ± 0.011 protrusions/μm (Fig. 4A; black bar in Fig. 4C), and EphA7-/- neurons had significantly more protrusions (0.47 ± 0.016 protrusions/μm) (Fig. 4B; gray bar in Fig. 4C). Nevertheless, this result suggests that EphA7 acts to restrict dendritic protrusions early in postnatal life. Analysis at P22 revealed that WT neurons had 0.609 ± 0.014 protrusions/μm (Fig. 4D), most of which were dendritic spines (0.437 ± 0.033 spines/μm) (black arrowheads in Fig. 4) with a small proportion of filopodia (0.172 ± 0.003 filopodia/μm) (white arrowheads in Fig. 4). In contrast, EphA7-/- neurons had significantly fewer dendritic protrusions (0.237 ± 0.005 protrusions/μm) at P22, with a large proportion classified as dendritic spines (0.191 ± 0.017 spines/μm) and relatively few filopodia (0.046 ± 0.005 filopodia/μm) (Fig. 4E). The few dendritic protrusions seen in mature EphA7-/- neurons support a role for EphA7 in promoting both filopodia and spines in late postnatal life." Fig. S3, in cultured neurons from EphA7-/- KO mice the number of PSD-95 and GluA2 is reduced. Literal: "puncta of both PSD-95, a postsynaptic marker of mature excitatory synapses, and surface GluA2, the AMPA receptor subunit, were reduced in EphA7-/- cells compared with control neurons (Fig. S3). These results indicate that neurons from EphA7-/- mutant animals have fewer mature excitatory synaptic sites at DIV18 than do control neurons. Fig 5C and D, cultured neurons from EphA7-/- KO mice show delayed development of mESPCs in EphA7-/- cultured pyramidal neurons. Literal: "To examine the emergence of electrophysiological characteristics, the mEPSCs of pyramidal neurons in cultures through time were examined. For WT pyramidal neurons, the frequency of mEPSCs increased significantly from DIV14-18 and remained high at DIV21 (Fig. 5C, Left; white bar in Fig. 5D). In contrast, the frequency of mEPSCs was low at DIV14 and DIV18, with WT levels eventually achieved by DIV21 in EphA7-/-cultures (Fig. 5C, Right; gray bar in Fig. 5D, Upper Left). The frequency of mEPSCs was lower in EphA7-/- neurons than in WT neurons at DIV18 (Fig. 5D, Upper Left). However, no difference was observed between genotypes in the frequency of mEPSCs in fastspiking interneurons (Fig. 5D, Upper Right), and the amplitude of mEPSCs did not vary for based on cell type (Fig. 5C, Bottom).". Experimental description: Wild type mice and EphA7 KO mice were used for the in vitro and in vivo experiments. Literal from Supplementary M&M" "CD-1 or C57BL/6 control mice were purchased from Charles River Laboratories. Mice mutant for EphA7 were provided by U. Drescher (King's College, London), were maintained on as C57BL/6, and were bred as homozygotes."

Annotated activities:
1. activity of Epha7 [PMID 24707048]
   part of: modulation of chemical synaptic transmission (occurs in glutamatergic synapse (part of cerebral cortex)) [PMID 24707048]

Gene products: Epha7